Organism: Escherichia coli K-12 MG1655
General function: plasma membrane

Gene Ontology
Function: plasma membrane

Protein: Uncharacterized lipoprotein YbjP (ybjP, b0865, UniProt P75818)